24-Methylene lophenol (cpd08359) in ModelSEED biochemistry

formula C29H48O, charge 0, mass 412.0; SMILES C=C(CC[C@@H](C)[C@H]1CC[C@H]2C3=CC[C@H]4[C@H](C)[C@@H](O)CC[C@]4(C)[C@H]3CC[C@]12C)C(C)C; InChIKey RSMKYRDCCSNYFM-AAGDOFLISA-N

Synonyms: 24-Methylenelophenol; 24-methylenelophenol; 24-methylidenelophenol; 4-alpha-Methyl-5-alpha-ergosta-7,24-dien-3-beta-ol; 4alpha-methyl-5alpha-ergosta-7,24(28)-dien-3beta-ol; 4alpha-methyl-5alpha-ergosta-7,24-dien-3beta-ol

KEGG C11522; MetaCyc CPD-4101; ChEBI 29107

Formed in:
- 4alpha-Methylfecosterol <=> 24-Methylene lophenol (rxn07315, EC 5.3.3.5)
Consumed in:
- S-Adenosyl-L-methionine + 24-Methylene lophenol <=> S-Adenosyl-homocysteine + H+ + 24-Ethylidene lophenol (rxn04028, EC 2.1.1.143)
- 24-Methylene lophenol <=> Episterol (rxn07321, EC 1.14.13.72)
- NADH + O2 + H+ + 24-Methylene lophenol + FERRICYTOCHROME-B5 <=> H2O + NAD + 4alpha-hydroxymethyl-ergosta-7,24(241)-dien-3beta-ol + FERROCYTOCHROME-B5 (rxn22241, EC 1.14.13.-)
- H+ + 24-Methylene lophenol + Demethylated-methyl-acceptors <=> Episterol + Methylated-methyl-acceptors (rxn23893, EC 2.1.1.-)
- 3 O2 + 5 H+ + 24-Methylene lophenol + 6 FERROCYTOCHROME-B5 <=> 4 H2O + 4alpha-carboxy-ergosta-7,24(241)-dien-3beta-ol + 6 FERRICYTOCHROME-B5 (rxn41425, EC 1.14.18.M4)
- O2 + 2 H+ + 24-Methylene lophenol + 2 FERROCYTOCHROME-B5 <=> H2O + 4alpha-hydroxymethyl-ergosta-7,24(241)-dien-3beta-ol + 2 FERRICYTOCHROME-B5 (rxn42717)
- 3 O2 + 5 H+ + 24-Methylene lophenol + 6 Fe(II)-[cytochrome b5] <=> 4 H2O + 4alpha-carboxy-ergosta-7,24(241)-dien-3beta-ol + 6 Fe(III)-[cytochrome b5] (rxn54565)
- O2 + 2 H+ + 24-Methylene lophenol + 2 Fe(II)-[cytochrome b5] <=> H2O + 4alpha-hydroxymethyl-ergosta-7,24(241)-dien-3beta-ol + 2 Fe(III)-[cytochrome b5] (rxn54566)
- S-Adenosyl-L-methionine + 24-Methylene lophenol <=> S-Adenosyl-homocysteine + H+ + (24E)-24-ethylidenelophenol (rxn58389)